Transport reactions in Azotobacter vinelandii (part 5 of 8)
Subsystem of Tec-Campos2020 - Azotobacter vinelandii DJ metabolism (BioModels MODEL2204190001), a genome-scale metabolic model of Azotobacter vinelandii. It holds 802 reactions and 449 genes.

398. Ferrichrome transport via ABC system (periplasm) (FECRMabcpp), EC 3.6.3.34
   ATP [cytosol] + Ferrichrome [periplasm] + H2O [cytosol] => H+ [cytosol] + ADP [cytosol] + Phosphate [cytosol] + Ferrichrome [cytosol]
   Genes: Avin_50350 and Avin_50340 and Avin_50330

399. Aerobactin transport via ton system (extracellular) (ARBTNtonex)
   H+ [periplasm] + Aerobactin [extracellular space] => H+ [cytosol] + Aerobactin [periplasm]

400. Aerobactin transport via ABC system (periplasm) (ARBTNabcpp)
   ATP [cytosol] + Aerobactin [periplasm] + H2O [cytosol] => H+ [cytosol] + ADP [cytosol] + Phosphate [cytosol] + Aerobactin [cytosol]
   Genes: Avin_50330 and Avin_50350 and Avin_50340

401. Crotonobetaine transport via ABC system (periplasm) (CTBTabcpp)
   Crotonobetaine [periplasm] + ATP [cytosol] + H2O [cytosol] => H+ [cytosol] + ADP [cytosol] + Crotonobetaine [cytosol] + Phosphate [cytosol]
   Genes: Avin_50610

402. Hydrogen peroxide transport via diffusion (external) (H2O2tex)
   Hydrogen peroxide [extracellular space] <=> Hydrogen peroxide [periplasm]
   Genes: Avin_09190 or Avin_16650 or Avin_22010 or Avin_26940 or Avin_27200 or Avin_33610 or Avin_41140 or Avin_50210 or Avin_50270 or Avin_51360 or Avin_10930 or Avin_51430 or Avin_51630

403. Adenine transport via diffusion (extracellular to periplasm) (ADEtex)
   Adenine [extracellular space] <=> Adenine [periplasm]
   Genes: Avin_09190 or Avin_16650 or Avin_22010 or Avin_26940 or Avin_27200 or Avin_33610 or Avin_41140 or Avin_50210 or Avin_50270 or Avin_51360 or Avin_10930 or Avin_51430 or Avin_51630

404. Adenine transport via proton symport (reversible) (periplasm) (ADEt2rpp)
   H+ [periplasm] + Adenine [periplasm] <=> H+ [cytosol] + Adenine [cytosol]
   Genes: Avin_29700 or Avin_07810 or Avin_07810

405. Adenosine transport via diffusion (extracellular to periplasm) (ADNtex)
   Adenosine [extracellular space] <=> Adenosine [periplasm]
   Genes: Avin_17440

406. Adenosine transport in via proton symport (periplasm) (ADNt2pp_copy1)
   H+ [periplasm] + Adenosine [periplasm] => H+ [cytosol] + Adenosine [cytosol]
   Genes: Avin_17440

407. L-alanine transport via diffusion (extracellular to periplasm) (ALAtex)
   L-Alanine [extracellular space] <=> L-Alanine [periplasm]
   Genes: Avin_09190 or Avin_16650 or Avin_22010 or Avin_26940 or Avin_27200 or Avin_33610 or Avin_41140 or Avin_50210 or Avin_50270 or Avin_51360 or Avin_10930 or Avin_51430 or Avin_51630

408. L-alanine transport via ABC system (periplasm) (ALAabcpp)
   ATP [cytosol] + H2O [cytosol] + L-Alanine [periplasm] => H+ [cytosol] + ADP [cytosol] + Phosphate [cytosol] + L-Alanine [cytosol]
   Genes: Avin_19610 or Avin_26090 or (Avin_43710 and Avin_19630) or (Avin_26110 and Avin_19620) or (Avin_26100 and Avin_19650) or (Avin_26140 and Avin_19640) or Avin_26120

409. L-alanine transport in via sodium symport (periplasm) (ALAt4pp)
   Sodium [periplasm] + L-Alanine [periplasm] => L-Alanine [cytosol] + Sodium [cytosol]
   Genes: Avin_28840

410. L-alanine transport in via proton symport (periplasm) (ALAt2pp)
   H+ [periplasm] + L-Alanine [periplasm] => H+ [cytosol] + L-Alanine [cytosol]
   Genes: Avin_29670

411. Beta-alanine transport via diffusion (extracellular to periplasm) (BALAtex)
   Beta-Alanine [extracellular space] <=> Beta-Alanine [periplasm]
   Genes: Avin_09190 or Avin_16650 or Avin_22010 or Avin_26940 or Avin_27200 or Avin_33610 or Avin_41140 or Avin_50210 or Avin_50270 or Avin_51360 or Avin_10930 or Avin_51430 or Avin_51630

412. Beta-alanine transport in via proton symport (periplasm) (BALAt2pp)
   H+ [periplasm] + Beta-Alanine [periplasm] => H+ [cytosol] + Beta-Alanine [cytosol]
   Genes: Avin_28840

413. D-Alanine transport via diffusion (extracellular to periplasm) (DALAtex)
   D-Alanine [extracellular space] <=> D-Alanine [periplasm]
   Genes: Avin_09190 or Avin_16650 or Avin_22010 or Avin_26940 or Avin_27200 or Avin_33610 or Avin_41140 or Avin_50210 or Avin_50270 or Avin_51360 or Avin_10930 or Avin_51430 or Avin_51630

414. D-alanine transport in via proton symport (periplasm) (DALAt2pp)
   H+ [periplasm] + D-Alanine [periplasm] => H+ [cytosol] + D-Alanine [cytosol]
   Genes: Avin_28840

415. AMP transport via diffusion (extracellular to periplasm) (AMPtex)
   AMP [extracellular space] <=> AMP [periplasm]
   Genes: Avin_09190 or Avin_16650 or Avin_22010 or Avin_26940 or Avin_27200 or Avin_33610 or Avin_41140 or Avin_50210 or Avin_50270 or Avin_51360 or Avin_10930 or Avin_51430 or Avin_51630

416. L-arabinose transport via diffusion (extracellular to periplasm) (ARBtex)
   L-Arabinose [extracellular space] <=> L-Arabinose [periplasm]
   Genes: Avin_09190 or Avin_16650 or Avin_22010 or Avin_26940 or Avin_27200 or Avin_33610 or Avin_41140 or Avin_50210 or Avin_50270 or Avin_51360 or Avin_10930 or Avin_51430 or Avin_51630

417. L-arabinose transport via proton symport (periplasm) (ARBt2rpp)
   H+ [periplasm] + L-Arabinose [periplasm] <=> H+ [cytosol] + L-Arabinose [cytosol]
   Genes: Avin_41890 or Avin_20840 or Avin_27130

418. L-arabinose transport via ABC system (periplasm) (ARBabcpp), EC 3.6.3.17
   ATP [cytosol] + H2O [cytosol] + L-Arabinose [periplasm] => H+ [cytosol] + ADP [cytosol] + Phosphate [cytosol] + L-Arabinose [cytosol]
   Genes: (Avin_50310 or Avin_22100) and (Avin_22090 or Avin_50300) and (Avin_04030 or Avin_37920 or Avin_49230 or Avin_50320 or Avin_51630)

419. L-ascorbate transport via diffusion (extracellular to periplasm) (ASCBtex)
   L-Ascorbate [extracellular space] <=> L-Ascorbate [periplasm]
   Genes: Avin_09190 or Avin_16650 or Avin_22010 or Avin_26940 or Avin_27200 or Avin_33610 or Avin_41140 or Avin_50210 or Avin_50270 or Avin_51360 or Avin_10930 or Avin_51430 or Avin_51630

420. L-ascorbate transport via PEP:Pyr PTS (periplasm) (ASCBptspp)
   Phosphoenolpyruvate [cytosol] + L-Ascorbate [periplasm] => L-ascorbate-6-phosphate [cytosol] + Pyruvate [cytosol]
   Genes: (Avin_21450 or Avin_21460) and Avin_21470 and Avin_44520

421. Fe(III)hydroxamine transport via ton system (extracellular) (FE3HOXtonex)
   H+ [periplasm] + Fe(III)hydroxamate [extracellular space] => H+ [cytosol] + Fe(III)hydroxamate [periplasm]
   Genes: (Avin_22630 and Avin_08080 and Avin_10620 and Avin_10630) or Avin_21710 or Avin_21840 or Avin_37010 or Avin_37020 or Avin_08080 or Avin_05000 or Avin_04960 or Avin_03160 or Avin_50330 or Avin_50330 or Avin_50340 or Avin_50350

422. Ferric-dicitrate transport via ABC system (periplasm) (FE3HOXabcpp)
   ATP [cytosol] + H2O [cytosol] + Fe(III)hydroxamate [periplasm] => H+ [cytosol] + ADP [cytosol] + Phosphate [cytosol] + Fe(III)hydroxamate [cytosol]
   Genes: Avin_50350 and Avin_50340 and Avin_50330

423. S-methyl-L-methionine transport via diffusion (extracellular to periplasm) (MMETtex)
   S-Methyl-L-methionine [extracellular space] <=> S-Methyl-L-methionine [periplasm]
   Genes: Avin_09190 or Avin_16650 or Avin_22010 or Avin_26940 or Avin_27200 or Avin_33610 or Avin_41140 or Avin_50210 or Avin_50270 or Avin_51360 or Avin_10930 or Avin_51430 or Avin_51630

424. S-methylmethionine permease (periplasm) (MMETt2pp)
   H+ [periplasm] + S-Methyl-L-methionine [periplasm] => H+ [cytosol] + S-Methyl-L-methionine [cytosol]

425. Iron (III) transport via diffusion (extracellular to periplasm) (FE3tex)
   Fe3+ [extracellular space] <=> Fe3+ [periplasm]
   Genes: Avin_09190 or Avin_16650 or Avin_22010 or Avin_26940 or Avin_27200 or Avin_33610 or Avin_41140 or Avin_50210 or Avin_50270 or Avin_51360 or Avin_10930 or Avin_51430 or Avin_51630

426. Iron (III) transport via ABC system (periplasm to cytoplasm) (FE3abcpp), EC 3.6.3.30
   ATP [cytosol] + H2O [cytosol] + Fe3+ [periplasm] => H+ [cytosol] + ADP [cytosol] + Phosphate [cytosol] + Fe3+ [cytosol]

427. Magnesium (Mg+2) transport via diffusion (extracellular to periplasm) (MG2tex)
   Magnesium [extracellular space] <=> Magnesium [periplasm]
   Genes: Avin_09190 or Avin_16650 or Avin_22010 or Avin_26940 or Avin_27200 or Avin_33610 or Avin_41140 or Avin_50210 or Avin_50270 or Avin_51360 or Avin_10930 or Avin_51430 or Avin_51630

428. Magnesium (Mg+2) ABC transporter (ubtake, periplasm) (MG2uabcpp), EC 3.6.3.2
   ATP [cytosol] + Magnesium [periplasm] + H2O [cytosol] => H+ [cytosol] + Magnesium [cytosol] + ADP [cytosol] + Phosphate [cytosol]
   Genes: Avin_02480

429. Magnesium (+2) transport in via diffusion (MG2tpp)
   Magnesium [periplasm] => Magnesium [cytosol]
   Genes: Avin_47640 or Avin_09040 or Avin_04870 or Avin_34420

430. L-glutamate transport via ABC system (periplasm) (GLUabcpp), EC 3.6.3.21
   ATP [cytosol] + H2O [cytosol] + L-Glutamate [periplasm] => H+ [cytosol] + ADP [cytosol] + Phosphate [cytosol] + L-Glutamate [cytosol]
   Genes: (Avin_07300 and Avin_07320 and Avin_07310 and Avin_07290) or Avin_21470

431. Na+/glutamate symport (periplasm) (GLUt4pp)
   Sodium [periplasm] + L-Glutamate [periplasm] => L-Glutamate [cytosol] + Sodium [cytosol]

432. 1,4-alpha-D-glucan transport via diffusion (extracellular to periplasm) irreversible (14GLUCANtexi), EC 2.4.1.161
   1,4-alpha-D-glucan [extracellular space] => 1,4-alpha-D-glucan [periplasm]
   Genes: Avin_51430 or Avin_51630

433. 1,4-alpha-D-glucan transport via ABC system (periplasm) (14GLUCANabcpp)
   1,4-alpha-D-glucan [periplasm] + ATP [cytosol] + H2O [cytosol] => H+ [cytosol] + ADP [cytosol] + Phosphate [cytosol] + 1,4-alpha-D-glucan [cytosol]
   Genes: (Avin_08090 or Avin_22550 or Avin_31130 or Avin_44540 or Avin_27370) and (Avin_21350 or Avin_29280 or Avin_27400)

434. Arsenite transport via diffusion (extracellular to periplasm) (ASO3tex)
   Arsenite [extracellular space] <=> Arsenite [periplasm]
   Genes: Avin_09190 or Avin_16650 or Avin_22010 or Avin_26940 or Avin_27200 or Avin_33610 or Avin_41140 or Avin_50210 or Avin_50270 or Avin_51360 or Avin_10930 or Avin_51430 or Avin_51630

435. 2-O-alpha-mannosyl-D-glycerate transport via diffusion (extracellular to periplasm) (MANGLYCtex)
   2(alpha-D-Mannosyl)-D-glycerate [extracellular space] <=> 2(alpha-D-Mannosyl)-D-glycerate [periplasm]
   Genes: Avin_09190 or Avin_16650 or Avin_22010 or Avin_26940 or Avin_27200 or Avin_33610 or Avin_41140 or Avin_50210 or Avin_50270 or Avin_51360 or Avin_10930 or Avin_51430 or Avin_51630

436. 2-O-alpha-mannosyl-D-glycerate transport via PEP:Pyr PTS (periplasm) (MANGLYCptspp)
   Phosphoenolpyruvate [cytosol] + 2(alpha-D-Mannosyl)-D-glycerate [periplasm] => 2(alpha-D-Mannosyl-6-phosphate)-D-glycerate [cytosol] + Pyruvate [cytosol]
   Genes: Avin_12750 and Avin_12210 and Avin_12190

437. D-fructuronate transport via diffusion (extracellular) (FRUURtex)
   D-Fructuronate [extracellular space] <=> D-Fructuronate [periplasm]
   Genes: Avin_09190 or Avin_16650 or Avin_22010 or Avin_26940 or Avin_27200 or Avin_33610 or Avin_41140 or Avin_50210 or Avin_50270 or Avin_51360 or Avin_10930 or Avin_51430 or Avin_51630

438. D-fructuronate transport via proton symport, reversible (periplasm) (FRUURt2rpp)
   H+ [periplasm] + D-Fructuronate [periplasm] <=> H+ [cytosol] + D-Fructuronate [cytosol]

439. D-glycerate transport via diffusion (extracellular to periplasm) (GLYCAtex)
   (R)-Glycerate [extracellular space] <=> (R)-Glycerate [periplasm]
   Genes: Avin_09190 or Avin_16650 or Avin_22010 or Avin_26940 or Avin_27200 or Avin_33610 or Avin_41140 or Avin_50210 or Avin_50270 or Avin_51360 or Avin_10930 or Avin_51430 or Avin_51630

440. D-glycerate transport via proton symport, reversible (periplasm) (GLYCAt2rpp)
   H+ [periplasm] + (R)-Glycerate [periplasm] <=> H+ [cytosol] + (R)-Glycerate [cytosol]
   Genes: Avin_05240

441. Glycerol transport via channel (periplasm) (GLYCtpp)
   Glycerol [cytosol] <=> Glycerol [periplasm]
   Genes: Avin_45700

442. Glycerol transport via diffusion (extracellular to periplasm) (GLYCtex)
   Glycerol [extracellular space] <=> Glycerol [periplasm]
   Genes: Avin_09190 or Avin_16650 or Avin_22010 or Avin_26940 or Avin_27200 or Avin_33610 or Avin_41140 or Avin_50210 or Avin_50270 or Avin_51360 or Avin_10930 or Avin_51430 or Avin_51630

443. H2O transport via diffusion (periplasm) (H2Otpp)
   H2O [periplasm] <=> H2O [cytosol]
   Genes: Avin_07120

444. DIMP transport via diffusion (extracellular to periplasm) (DIMPtex)
   DIMP C10H12N4O7P [extracellular space] <=> DIMP C10H12N4O7P [periplasm]
   Genes: Avin_09190 or Avin_16650 or Avin_22010 or Avin_26940 or Avin_27200 or Avin_33610 or Avin_41140 or Avin_50210 or Avin_50270 or Avin_51360 or Avin_10930 or Avin_51430 or Avin_51630

445. Xanthosine transport via diffusion (extracellular to periplasm) (XTSNtex)
   Xanthosine [extracellular space] <=> Xanthosine [periplasm]
   Genes: Avin_09190 or Avin_16650 or Avin_22010 or Avin_26940 or Avin_27200 or Avin_33610 or Avin_41140 or Avin_50210 or Avin_50270 or Avin_51360 or Avin_10930 or Avin_51430 or Avin_51630

446. Xanthosine transport via proton symport (periplasm) (XTSNt2rpp)
   H+ [periplasm] + Xanthosine [periplasm] <=> H+ [cytosol] + Xanthosine [cytosol]

447. Deoxyadenosine transport via diffusion (extracellular to periplasm) (DADNtex)
   Deoxyadenosine [extracellular space] <=> Deoxyadenosine [periplasm]
   Genes: Avin_17440

448. Deoxyadenosine transport in via proton symport (periplasm) (DADNt2pp)
   H+ [periplasm] + Deoxyadenosine [periplasm] => H+ [cytosol] + Deoxyadenosine [cytosol]
   Genes: Avin_17440 or Avin_23770

449. Dihydroxyacetone transport via diffusion (extracellular to periplasm) (DHAtex)
   Dihydroxyacetone [extracellular space] <=> Dihydroxyacetone [periplasm]
   Genes: Avin_09190 or Avin_16650 or Avin_22010 or Avin_26940 or Avin_27200 or Avin_33610 or Avin_41140 or Avin_50210 or Avin_50270 or Avin_51360 or Avin_10930 or Avin_51430 or Avin_51630

450. Dihydroxyacetone transport via facilitated diffusion (periplasm) (DHAtpp)
   Dihydroxyacetone [periplasm] <=> Dihydroxyacetone [cytosol]

451. Ethanol transport via diffusion (extracellular to periplasm) (ETOHtex)
   Ethanol [extracellular space] <=> Ethanol [periplasm]
   Genes: Avin_09190 or Avin_16650 or Avin_22010 or Avin_26940 or Avin_27200 or Avin_33610 or Avin_41140 or Avin_50210 or Avin_50270 or Avin_51360 or Avin_10930 or Avin_51430 or Avin_51630

452. Ethanol reversible transport via diffusion (periplasm) (ETOHtrpp)
   Ethanol [periplasm] <=> Ethanol [cytosol]

453. Acetoacetate transport via diffusion (extracellular to periplasm) (ACACtex)
   Acetoacetate [extracellular space] <=> Acetoacetate [periplasm]
   Genes: Avin_09190 or Avin_16650 or Avin_22010 or Avin_26940 or Avin_27200 or Avin_33610 or Avin_41140 or Avin_50210 or Avin_50270 or Avin_51360 or Avin_10930 or Avin_51430 or Avin_51630

454. Acetoacetate transport via proton symport  (periplasm) (ACACt2pp)
   H+ [periplasm] + Acetoacetate [periplasm] <=> H+ [cytosol] + Acetoacetate [cytosol]
   Genes: Avin_33780

455. N-acetylneuraminate transport via diffusion (extracellular to periplasm) (ACNAMtex)
   N-Acetylneuraminate [extracellular space] <=> N-Acetylneuraminate [periplasm]
   Genes: Avin_07140 or Avin_03640 or Avin_09190 or Avin_16650 or Avin_22010 or Avin_26940 or Avin_27200 or Avin_33610 or Avin_41140 or Avin_50210 or Avin_50270 or Avin_51360 or Avin_10930 or Avin_51430 or Avin_51630

456. N-acetylneuraminate proton symport (periplasm) (ACNAMt2pp)
   N-Acetylneuraminate [periplasm] + H+ [periplasm] => H+ [cytosol] + N-Acetylneuraminate [cytosol]
   Genes: Avin_03640

457. Arsenite efflux via ATP hydrolysis (periplasm) (ASO3t8pp), EC 3.6.3.16
   Arsenite [cytosol] + ATP [cytosol] + H2O [cytosol] => H+ [cytosol] + ADP [cytosol] + Phosphate [cytosol] + Arsenite [periplasm]
   Genes: Avin_04470

458. H2s transport via diffusion (extracellular to periplasm) (H2Stex)
   Hydrogen sulfide [extracellular space] <=> Hydrogen sulfide [periplasm]
   Genes: Avin_09190 or Avin_16650 or Avin_22010 or Avin_26940 or Avin_27200 or Avin_33610 or Avin_41140 or Avin_50210 or Avin_50270 or Avin_51360 or Avin_10930 or Avin_51430 or Avin_51630

459. LalaDgluMdapDala (pentapeptide) transport via diffusion (extracellular to periplasm) (4PEPTtex)
   L-alanine-D-glutamate-meso-2,6-diaminoheptanedioate-D-alanine [extracellular space] <=> L-alanine-D-glutamate-meso-2,6-diaminoheptanedioate-D-alanine [periplasm]
   Genes: Avin_09190 or Avin_16650 or Avin_22010 or Avin_26940 or Avin_27200 or Avin_33610 or Avin_41140 or Avin_50210 or Avin_50270 or Avin_51360 or Avin_10930 or Avin_51430 or Avin_51630

460. Tetrapeptide (LalaDgluMdapDala) transport via ABC system (periplasm) (4PEPTabcpp)
   ATP [cytosol] + H2O [cytosol] + L-alanine-D-glutamate-meso-2,6-diaminoheptanedioate-D-alanine [periplasm] => H+ [cytosol] + ADP [cytosol] + Phosphate [cytosol] + L-alanine-D-glutamate-meso-2,6-diaminoheptanedioate-D-alanine [cytosol]
   Genes: (Avin_24430 and Avin_29670) or (Avin_12480 and Avin_12490 and Avin_12500 and Avin_12510 and Avin_12520 and Avin_24420)

461. H2s transport (periplasm) (H2St1pp)
   Hydrogen sulfide [cytosol] => Hydrogen sulfide [periplasm]

462. Copper (Cu+2) transport via diffusion (extracellular to periplasm) (CU2tex)
   Copper [extracellular space] <=> Copper [periplasm]
   Genes: Avin_09190 or Avin_16650 or Avin_22010 or Avin_26940 or Avin_27200 or Avin_33610 or Avin_41140 or Avin_50210 or Avin_50270 or Avin_51360 or Avin_10930 or Avin_51430 or Avin_51630

463. Copper transport in via permease (no H+) (CU2tpp)
   Copper [periplasm] => Copper [cytosol]
   Genes: Avin_47640 or Avin_04870

464. Copper (Cu+2) ABC transporter (periplasm) (CU2abcpp), EC 3.6.3, 3.6.3.4
   ATP [cytosol] + H2O [cytosol] + Copper [cytosol] => H+ [cytosol] + Copper [periplasm] + ADP [cytosol] + Phosphate [cytosol]
   Genes: Avin_18520 or Avin_19950 or Avin_21010

465. Chloride (Cl-1) transport via diffusion (extracellular to periplasm) (CLtex)
   Chloride [extracellular space] <=> Chloride [periplasm]
   Genes: Avin_09190 or Avin_16650 or Avin_22010 or Avin_26940 or Avin_27200 or Avin_33610 or Avin_41140 or Avin_50210 or Avin_50270 or Avin_51360 or Avin_10930 or Avin_51430 or Avin_51630

466. Chloride transport out via proton antiport (2:1) (periplasm) (CLt3_2pp)
   H+ [cytosol] + 2 Chloride [periplasm] => H+ [periplasm] + 2 Chloride [cytosol]

467. Chloride ion transport in via diffusion (periplasm) (CLtipp)
   Chloride [periplasm] => Chloride [cytosol]
   Genes: Avin_22810 or Avin_28190

468. Cellobiose transport via PEPPyr PTS (CELBpts)
   Phosphoenolpyruvate [cytosol] + Cellobiose [extracellular space] => 6-Phospho-beta-D-glucosyl-(1,4)-D-glucose [cytosol] + Pyruvate [cytosol]
   Genes: Avin_20670 or Avin_05280

469. Cadmium (Cd+2) ABC transporter (periplasm) (CD2abcpp), EC 3.6.3.3, 3.6.3.46
   Cadmium [cytosol] + ATP [cytosol] + H2O [cytosol] => H+ [cytosol] + ADP [cytosol] + Cadmium [periplasm] + Phosphate [cytosol]
   Genes: Avin_18520 or Avin_19950 or Avin_21010

470. D-sorbitol transport via diffusion (extracellular to periplasm) (SBTtex)
   D-Sorbitol [extracellular space] <=> D-Sorbitol [periplasm]
   Genes: Avin_09190 or Avin_16650 or Avin_22010 or Avin_26940 or Avin_27200 or Avin_33610 or Avin_41140 or Avin_50210 or Avin_50270 or Avin_51360 or Avin_10930 or Avin_51430 or Avin_51630

471. D-sorbitol transport via PEP:Pyr PTS (periplasm) (SBTptspp)
   Phosphoenolpyruvate [cytosol] + D-Sorbitol [periplasm] => D-Sorbitol 6-phosphate [cytosol] + Pyruvate [cytosol]
   Genes: (Avin_21450 or Avin_21460) and Avin_21470 and Avin_44520

472. Alpha-ketoglutarate transport via diffusion (extracellular to periplasm) (AKGtex)
   2-Oxoglutarate [extracellular space] <=> 2-Oxoglutarate [periplasm]
   Genes: Avin_09190 or Avin_16650 or Avin_22010 or Avin_26940 or Avin_27200 or Avin_33610 or Avin_41140 or Avin_50210 or Avin_50270 or Avin_51360 or Avin_10930 or Avin_51430 or Avin_51630

473. 2-oxoglutarate reversible transport via symport (periplasm) (AKGt2rpp)
   H+ [periplasm] + 2-Oxoglutarate [periplasm] <=> H+ [cytosol] + 2-Oxoglutarate [cytosol]
   Genes: Avin_18040 or Avin_24940

474. Allantoin transport via diffusion (extracellular to periplasm) (ALLTNtex)
   Allantoin [extracellular space] <=> Allantoin [periplasm]
   Genes: Avin_09190 or Avin_16650 or Avin_22010 or Avin_26940 or Avin_27200 or Avin_33610 or Avin_41140 or Avin_50210 or Avin_50270 or Avin_51360 or Avin_10930 or Avin_51430 or Avin_51630

475. Allantoin transport in via proton symport (periplasm) (ALLTNt2rpp)
   H+ [periplasm] + Allantoin [periplasm] <=> H+ [cytosol] + Allantoin [cytosol]

476. L-asparagine transport via diffusion (extracellular to periplasm) (ASNtex)
   L-Asparagine [extracellular space] <=> L-Asparagine [periplasm]
   Genes: Avin_09190 or Avin_16650 or Avin_22010 or Avin_26940 or Avin_27200 or Avin_33610 or Avin_41140 or Avin_50210 or Avin_50270 or Avin_51360 or Avin_10930 or Avin_51430 or Avin_51630

477. L-asparagine reversible transport via proton symport (periplasm) (ASNt2rpp)
   H+ [periplasm] + L-Asparagine [periplasm] <=> H+ [cytosol] + L-Asparagine [cytosol]

478. CMP transport via diffusion (extracellular to periplasm) (CMPtex)
   CMP [extracellular space] <=> CMP [periplasm]
   Genes: Avin_09190 or Avin_16650 or Avin_22010 or Avin_26940 or Avin_27200 or Avin_33610 or Avin_41140 or Avin_50210 or Avin_50270 or Avin_51360 or Avin_10930 or Avin_51430 or Avin_51630

479. DUMP transport via diffusion (extracellular to periplasm) (DUMPtex)
   DUMP [extracellular space] <=> DUMP [periplasm]
   Genes: Avin_09190 or Avin_16650 or Avin_22010 or Avin_26940 or Avin_27200 or Avin_33610 or Avin_41140 or Avin_50210 or Avin_50270 or Avin_51360 or Avin_10930 or Avin_51430 or Avin_51630

480. XMP transport via diffusion (extracellular to periplasm) (XMPtex)
   Xanthosine 5'-phosphate [extracellular space] <=> Xanthosine 5'-phosphate [periplasm]
   Genes: Avin_09190 or Avin_16650 or Avin_22010 or Avin_26940 or Avin_27200 or Avin_33610 or Avin_41140 or Avin_50210 or Avin_50270 or Avin_51360 or Avin_10930 or Avin_51430 or Avin_51630

481. LalaDgluMdap (tripeptide) transport via diffusion (extracellular to periplasm) (3PEPTtex)
   L-alanine-D-glutamate-meso-2,6-diaminoheptanedioate [extracellular space] <=> L-alanine-D-glutamate-meso-2,6-diaminoheptanedioate [periplasm]
   Genes: Avin_09190 or Avin_16650 or Avin_22010 or Avin_26940 or Avin_27200 or Avin_33610 or Avin_41140 or Avin_50210 or Avin_50270 or Avin_51360 or Avin_10930 or Avin_51430 or Avin_51630

482. Tripeptide (LalaDgluMdap) transport via ABC system (periplasm) (3PEPTabcpp)
   L-alanine-D-glutamate-meso-2,6-diaminoheptanedioate [periplasm] + ATP [cytosol] + H2O [cytosol] => H+ [cytosol] + ADP [cytosol] + Phosphate [cytosol] + L-alanine-D-glutamate-meso-2,6-diaminoheptanedioate [cytosol]
   Genes: (Avin_24430 and Avin_29670) or (Avin_12480 and Avin_12490 and Avin_12500 and Avin_12510 and Avin_12520 and Avin_24420)

483. GlcNAc-anhMurNAc transport via diffusion (extracellular to periplasm) (ANHGMtex)
   N-Acetyl-D-glucosamine(anhydrous)N-Acetylmuramic acid [extracellular space] <=> N-Acetyl-D-glucosamine(anhydrous)N-Acetylmuramic acid [periplasm]
   Genes: Avin_09190 or Avin_16650 or Avin_22010 or Avin_26940 or Avin_27200 or Avin_33610 or Avin_41140 or Avin_50210 or Avin_50270 or Avin_51360 or Avin_10930 or Avin_51430 or Avin_51630

484. GlcNAc-anhMurNAc transport in via proton symport (periplasm) (AGMt2pp)
   H+ [periplasm] + N-Acetyl-D-glucosamine(anhydrous)N-Acetylmuramic acid [periplasm] => H+ [cytosol] + N-Acetyl-D-glucosamine(anhydrous)N-Acetylmuramic acid [cytosol]
   Genes: Avin_13400

485. Formaldehyde transport via diffusion (extracellular to periplasm) (FALDtex)
   Formaldehyde [extracellular space] <=> Formaldehyde [periplasm]
   Genes: Avin_09190 or Avin_16650 or Avin_22010 or Avin_26940 or Avin_27200 or Avin_33610 or Avin_41140 or Avin_50210 or Avin_50270 or Avin_51360 or Avin_10930 or Avin_51430 or Avin_51630

486. Formaldehyde transport via diffusion (periplasm) (FALDtpp)
   Formaldehyde [periplasm] <=> Formaldehyde [cytosol]

487. D-cysteine transport via diffusion (extracellular to periplasm) (CYSDtex)
   D-Cysteine [extracellular space] <=> D-Cysteine [periplasm]
   Genes: Avin_09190 or Avin_16650 or Avin_22010 or Avin_26940 or Avin_27200 or Avin_33610 or Avin_41140 or Avin_50210 or Avin_50270 or Avin_51360 or Avin_10930 or Avin_51430 or Avin_51630

488. D-cysteine uptake via ABC system (periplasm) (CYSDabcpp)
   ATP [cytosol] + H2O [cytosol] + D-Cysteine [periplasm] => H+ [cytosol] + ADP [cytosol] + Phosphate [cytosol] + D-Cysteine [cytosol]

489. Glycero-3-phospho-1-inositol transport via diffusion (extracellular to periplasm) (G3PItex)
   Sn-Glycero-3-phospho-1-inositol [extracellular space] <=> Sn-Glycero-3-phospho-1-inositol [periplasm]
   Genes: Avin_09190 or Avin_16650 or Avin_22010 or Avin_26940 or Avin_27200 or Avin_33610 or Avin_41140 or Avin_50210 or Avin_50270 or Avin_51360 or Avin_10930 or Avin_51430 or Avin_51630

490. Sn-glycerol-3-phosphoethanolamine transport via ABC system (periplasm) (G3PIabcpp)
   ATP [cytosol] + H2O [cytosol] + Sn-Glycero-3-phospho-1-inositol [periplasm] => H+ [cytosol] + ADP [cytosol] + Phosphate [cytosol] + Sn-Glycero-3-phospho-1-inositol [cytosol]
   Genes: (Avin_08090 or Avin_22550 or Avin_31130 or Avin_44540 or Avin_27370) and (Avin_21350 or Avin_29280 or Avin_27400)

491. Glycerophoglycerol transport via diffusion (extracellular to periplasm) (G3PGtex)
   Glycerophosphoglycerol [extracellular space] <=> Glycerophosphoglycerol [periplasm]
   Genes: Avin_09190 or Avin_16650 or Avin_22010 or Avin_26940 or Avin_27200 or Avin_33610 or Avin_41140 or Avin_50210 or Avin_50270 or Avin_51360 or Avin_10930 or Avin_51430 or Avin_51630

492. Sn-glycerol-3-phosphoglycerol transport via ABC system (periplasm) (G3PGabcpp)
   ATP [cytosol] + H2O [cytosol] + Glycerophosphoglycerol [periplasm] => H+ [cytosol] + Glycerophosphoglycerol [cytosol] + ADP [cytosol] + Phosphate [cytosol]
   Genes: (Avin_08090 or Avin_22550 or Avin_31130 or Avin_44540 or Avin_27370) and (Avin_21350 or Avin_29280 or Avin_27400)

493. Glycero-3-phosphoethanolamine transport via diffusion (extracellular to periplasm) (G3PEtex)
   Sn-Glycero-3-phosphoethanolamine [extracellular space] <=> Sn-Glycero-3-phosphoethanolamine [periplasm]
   Genes: Avin_09190 or Avin_16650 or Avin_22010 or Avin_26940 or Avin_27200 or Avin_33610 or Avin_41140 or Avin_50210 or Avin_50270 or Avin_51360 or Avin_10930 or Avin_51430 or Avin_51630

494. Sn-glycerol-3-phosphoethanolamine transport via ABC system (periplasm) (G3PEabcpp)
   Sn-Glycero-3-phosphoethanolamine [periplasm] + ATP [cytosol] + H2O [cytosol] => H+ [cytosol] + ADP [cytosol] + Phosphate [cytosol] + Sn-Glycero-3-phosphoethanolamine [cytosol]
   Genes: (Avin_08090 or Avin_22550 or Avin_31130 or Avin_44540 or Avin_27370) and (Avin_21350 or Avin_29280 or Avin_27400)

495. Glycero-3-phosphocholine transport via diffusion (extracellular to periplasm) (G3PCtex)
   Sn-Glycero-3-phosphocholine [extracellular space] <=> Sn-Glycero-3-phosphocholine [periplasm]
   Genes: Avin_09190 or Avin_16650 or Avin_22010 or Avin_26940 or Avin_27200 or Avin_33610 or Avin_41140 or Avin_50210 or Avin_50270 or Avin_51360 or Avin_10930 or Avin_51430 or Avin_51630

496. Sn-glycerol-3-phosphocholine transport via ABC system (periplasm) (G3PCabcpp)
   ATP [cytosol] + Sn-Glycero-3-phosphocholine [periplasm] + H2O [cytosol] => H+ [cytosol] + Sn-Glycero-3-phosphocholine [cytosol] + ADP [cytosol] + Phosphate [cytosol]
   Genes: (Avin_08090 or Avin_22550 or Avin_31130 or Avin_44540 or Avin_27370) and (Avin_21350 or Avin_29280 or Avin_27400)

497. DAMP transport via diffusion (extracellular to periplasm) (DAMPtex)
   DAMP [extracellular space] <=> DAMP [periplasm]
   Genes: Avin_09190 or Avin_16650 or Avin_22010 or Avin_26940 or Avin_27200 or Avin_33610 or Avin_41140 or Avin_50210 or Avin_50270 or Avin_51360 or Avin_10930 or Avin_51430 or Avin_51630